A KEGG ortholog group

Name of this ortholog: NAC domain-containing protein
KEGG ortholog K28548
Symbol: VND, BRN, NST

## Genes in model organisms
* Arabidopsis thaliana (thale cress): NAC007, NAC012, NAC015, ANAC026, VND7, SMB, VND1, NST1, NAC066, NAC070, NAC076, NAC101, NAC105
* Oryza sativa japonica (Japanese rice): 107276426, 107280688, 4328901, 4331478, 4336519, 4339853, 4340011, NAC076, 4344435, 4344514, 4349213
